RHEA:85307: (7Z,10Z,13Z,16Z)-docosatetraenoate + ATP + CoA = (7Z,10Z,13Z,16Z)-docosatetraenoyl-CoA + AMP + diphosphate

Left side:
- (7Z,10Z,13Z,16Z)-docosatetraenoate [all-cis-docosa-7,10,13,16-tetraenoate]: CHEBI:77225; formula C22H35O2, charge -1; SMILES CCCCC/C=C\C/C=C\C/C=C\C/C=C\CCCCCC(=O)[O-]
- ATP [ATP(4−)]: CHEBI:30616; formula C10H12N5O13P3, charge -4; SMILES Nc1ncnc2c1ncn2[C@@H]1O[C@H](COP(=O)([O-])OP(=O)([O-])OP(=O)([O-])[O-])[C@@H](O)[C@H]1O
- CoA [coenzyme A(4−)]: CHEBI:57287; formula C21H32N7O16P3S, charge -4; SMILES CC(C)(COP(=O)([O-])OP(=O)([O-])OC[C@H]1O[C@@H](n2cnc3c(N)ncnc32)[C@H](O)[C@@H]1OP(=O)([O-])[O-])[C@@H](O)C(=O)NCCC(=O)NCCS
Right side:
- (7Z,10Z,13Z,16Z)-docosatetraenoyl-CoA [(7Z,10Z,13Z,16Z)-docosatetraenoyl-CoA(4−)]: CHEBI:73856; formula C43H66N7O17P3S, charge -4; SMILES CCCCC/C=C\C/C=C\C/C=C\C/C=C\CCCCCC(=O)SCCNC(=O)CCNC(=O)[C@H](O)C(C)(C)COP(=O)([O-])OP(=O)([O-])OC[C@H]1O[C@@H](n2cnc3c(N)ncnc32)[C@H](O)[C@@H]1OP(=O)([O-])[O-]
- AMP [adenosine 5'-monophosphate(2−)]: CHEBI:456215; formula C10H12N5O7P, charge -2; SMILES Nc1ncnc2c1ncn2[C@@H]1O[C@H](COP(=O)([O-])[O-])[C@@H](O)[C@H]1O
- diphosphate [diphosphate(3−)]: CHEBI:33019; formula HO7P2, charge -3; SMILES O=P([O-])([O-])OP(=O)([O-])O
Reaction SMILES (left to right): CCCCC/C=C\C/C=C\C/C=C\C/C=C\CCCCCC(=O)[O-].NC1=NC=NC2=C1N=CN2[C@@H]1O[C@H](COP(=O)([O-])OP(=O)([O-])OP(=O)([O-])[O-])[C@@H](O)[C@H]1O.CC(C)(COP(=O)([O-])OP(=O)([O-])OC[C@H]1O[C@@H](N2C=NC3=C2N=CN=C3N)[C@H](O)[C@@H]1OP(=O)([O-])[O-])[C@@H](O)C(=O)NCCC(=O)NCCS>>CCCCC/C=C\C/C=C\C/C=C\C/C=C\CCCCCC(=O)SCCNC(=O)CCNC(=O)[C@H](O)C(C)(C)COP(=O)([O-])OP(=O)([O-])OC[C@H]1O[C@@H](N2C=NC3=C2N=CN=C3N)[C@H](O)[C@@H]1OP(=O)([O-])[O-].NC1=NC=NC2=C1N=CN2[C@@H]1O[C@H](COP(=O)([O-])[O-])[C@@H](O)[C@H]1O.O=P([O-])([O-])OP(=O)([O-])O
Status: approved, chemically balanced.
Gene Ontology function: GO:0004467 long-chain fatty acid-CoA ligase activity
Specific form of: a long-chain fatty acid + ATP + CoA = a long-chain fatty acyl-CoA + AMP + diphosphate (RHEA:15421)

Enzymes curated in Swiss-Prot (6 proteins, 3 organisms):
- Homo sapiens (Human): ACSL4, Long-chain-fatty-acid--CoA ligase 4 (O60488; physiological direction left-to-right; experimental; PMID:31061331); ACSL6, Long-chain-fatty-acid--CoA ligase 6 (Q9UKU0; physiological direction left-to-right; experimental; PMID:34602568)
- Mus musculus (Mouse): Acsl6, Long-chain-fatty-acid--CoA ligase 6 (Q91WC3; physiological direction left-to-right; by similarity); Acsl4, Long-chain-fatty-acid--CoA ligase 4 (Q9QUJ7; physiological direction left-to-right; by similarity)
- Rattus norvegicus (Rat): Acsl4, Long-chain-fatty-acid--CoA ligase 4 (O35547; physiological direction left-to-right; by similarity); Acsl6, Long-chain-fatty-acid--CoA ligase 6 (P33124; physiological direction left-to-right; by similarity)

Literature: PMID:31061331, PMID:34602568
